Caption: Biosynthetic pathway of polyamines. In Buchnera, the pathways to synthesize putrescine are absent. The enzymes encoded by the genes are as follows: speA, arginine decarboxylase (EC 4.1.1.19); speB, agmatinase (EC 3.5.3.11); speC, ornithine decarboxylase isozyme (EC 4.1.1.17); speD, S-adenosylmethionine decarboxylase (EC 4.1.1.50); speE, spermidine synthase=putrescine aminopropyl transferase (EC 2.5.1.16); speF, ornithine decarboxylase, inducible (EC 4.1.1.17). Genes present in the Buchnera genome are boxed, while those absent are in parentheses.
Paper: Polyamine Composition and Expression of Genes Related to Polyamine Biosynthesis in an Aphid Endosymbiont, Buchnera. Atsushi Nakabachi, et al. Appl Environ Microbiol. 2000 Aug;66(8):3305-3309. PMC92149, F4
Pathway figure: Biosynthetic pathway of polyamines
